CDHR3
Organism: Homo sapiens
Identifier: Q6ZTQ4
Protein name: Cadherin-related family member 3

Regulation collected from pathway and interaction resources:
FOXP3 (Forkhead box protein P3) regulates transcription of CDHR3 [HTRIdb; PMID 20554955]

Intercellular roles and location: adhesion, cell adhesion, cell surface, intracellular, plasma membrane, plasma membrane transmembrane, transmembrane, transmembrane predicted